Regulon: LgoR regulon
Species: Bacteroides thetaiotaomicron VPI-5482
Database: RegPrecise 3
Biological process: L-galactose utilization
Effector: L-galactose
Regulator family: LacI
Regulator locus tag: BT3613
Regulog: LgoR - Bacteroidaceae
Regulator type: Transcription factor
Regulation mode: repressor
Size: 7 genes in 3 operons
Method: comparative genomics reconstruction; positions are relative to the first gene's start codon

Regulated operons:
- GH43-GH35. Site: TACGTAAAGCATTACGTG at -157 (score 6). Genes: GH43 (BT4159): Glycosyl hydrolase family 43; GH35 (BT4160): Glycosyl hydrolase family 35.
- lgoD-lgoL-lgoP-lgaD. Site: TACGTAAACCGTTACGTA at -101 (score 6.5). Genes: lgoD (BT3614): L-galactose dehydrogenase (EC 1.1.1.316), NAD-dependent; lgoL (BT3615): L-galactono-1,5-lactone lactonase; lgoP (BT3616): Predicted L-galactose permease, FucP family; lgaD (BT3617): L-galactonate dehydrogenase.
- lgoR. Site: TACGTAACGGTTTACGTA at -96 (score 6.5). Genes: lgoR (BT3613): Predicted transcriptional regulator for L-galactose utilization, LacI family.
